Bag6 (MGI:MGI:1919439)
Organism: Mus musculus
Type: Gene Ontology causal activity model

Annotated activities:
- Bag6 acts causally upstream of or within apoptotic process [automatically integrated combinatorial: PMID 12819136]
- Bag6 acts causally upstream of or within negative regulation of apoptotic process [genetic interaction: PMID 21460186]
- Bag6 acts causally upstream of or within regulation of apoptotic process [automatically integrated combinatorial: PMID 12819136]
- Bag6 has protein binding; input Pxt1 [physical interaction: PMID 21460186]
Other statements:
- Bag6 (located in cytoplasm) [sequence similarity: PMID 10390159]
- Bag6 (located in nucleus) [direct assay: PMID 21460186]